Caption: Regulation of external and internal potassium balance. So-called feed-forward control refers to a potassium control pathway that responds to a pre-determined signal from the organism and is highly relevant to the mechanism of additional potassium regulation. The brain generates a regulatory circuit with the kidney and the colon that anticipates the presentation of food. Gastrointestinal-renal signals with a kaliuretic effect are generated, which will be able to mediate renal potassium elimination independent of changes in serum potassium and aldosterone concentration. Several co-transporters and ion channels are involved in the complex regulatory system of potassium reabsorption. The distal convoluted tubule mediates reabsorption of 5–10% of filtered potassium. Increased plasma K+ concentration depolarizes cells in the proximal portion of the distal convoluted tubule (DCT1) through effects dependent on the potassium. Increased Na+ delivery and flow to the downstream distal portion of the DCT where aldosterone sensitivity begins (DCT2, connecting tubule, and collecting duct) along with increased aldosterone levels drive potassium secretion.
Paper: Management of Chronic Hyperkalemia in Patients With Chronic Kidney Disease: An Old Problem With News Options. Enrique Morales, et al. Front Med (Lausanne). 2021;8:653634. PMC8213200, F1
Pathway figure: Management of Chronic Hyperkalemia in Patients With Chronic Kidney Disease: An Old Problem With News Options
